Copper (part 2 of 4)
Rattus norvegicus, Comparative Toxicogenomics Database, MeSH D003300

- [Copper co-treated with pyrrolidine dithiocarbamic acid] results in increased expression of BAK1 mRNA (PMID 22085843)
- [Copper co-treated with pyrrolidine dithiocarbamic acid] results in increased expression of BAK1 protein (PMID 22085843)
- [Copper co-treated with Dietary Sucrose] results in increased expression of BANF2 mRNA (PMID 26033743)
- [Copper co-treated with Dietary Sucrose] results in increased expression of BARD1 mRNA (PMID 26033743)
- Acetylcysteine inhibits the reaction [[Copper co-treated with pyrrolidine dithiocarbamic acid] results in increased expression of BAX mRNA] (PMID 22085843)
- Acetylcysteine inhibits the reaction [[Copper co-treated with pyrrolidine dithiocarbamic acid] results in increased expression of BAX protein] (PMID 22085843)
- [Copper co-treated with pyrrolidine dithiocarbamic acid] results in increased expression of BAX mRNA (PMID 22085843)
- [Copper co-treated with pyrrolidine dithiocarbamic acid] results in increased expression of BAX protein (PMID 22085843)
- [Copper Sulfate results in increased abundance of Copper] which results in increased expression of BAX mRNA (PMID 34577062)
- [Copper Sulfate results in increased abundance of Copper] which results in increased expression of BAX protein (PMID 32881150)
- Curcumin inhibits the reaction [[Copper Sulfate results in increased abundance of Copper] which results in increased expression of BAX mRNA] (PMID 34577062)
- Deferoxamine inhibits the reaction [[Copper Sulfate results in increased abundance of Copper] which results in increased expression of BAX mRNA] (PMID 34577062)
- Rutin inhibits the reaction [[Copper Sulfate results in increased abundance of Copper] which results in increased expression of BAX protein] (PMID 32881150)
- Acetylcysteine inhibits the reaction [[Copper co-treated with pyrrolidine dithiocarbamic acid] results in decreased expression of BCL2 mRNA] (PMID 22085843)
- Acetylcysteine inhibits the reaction [[Copper co-treated with pyrrolidine dithiocarbamic acid] results in decreased expression of BCL2 protein] (PMID 22085843)
- [Copper co-treated with pyrrolidine dithiocarbamic acid] results in decreased expression of BCL2 mRNA (PMID 22085843)
- [Copper co-treated with pyrrolidine dithiocarbamic acid] results in decreased expression of BCL2 protein (PMID 22085843)
- [Copper Sulfate results in increased abundance of Copper] which results in decreased expression of BCL2 mRNA (PMID 34577062)
- [Copper Sulfate results in increased abundance of Copper] which results in increased expression of BCL2 protein (PMID 32881150)
- Curcumin inhibits the reaction [[Copper Sulfate results in increased abundance of Copper] which results in decreased expression of BCL2 mRNA] (PMID 34577062)
- Deferoxamine inhibits the reaction [[Copper Sulfate results in increased abundance of Copper] which results in decreased expression of BCL2 mRNA] (PMID 34577062)
- Rutin inhibits the reaction [[Copper Sulfate results in increased abundance of Copper] which results in increased expression of BCL2 protein] (PMID 32881150)
- Acetylcysteine inhibits the reaction [[Copper co-treated with pyrrolidine dithiocarbamic acid] results in decreased expression of BCL2L1 protein] (PMID 22085843)
- [Copper co-treated with pyrrolidine dithiocarbamic acid] results in decreased expression of BCL2L1 protein (PMID 22085843)
- [Copper deficiency co-treated with tetrathiomolybdate] results in increased cleavage of BCL2L11 protein (PMID 22276220)
- [Copper deficiency co-treated with tetrathiomolybdate] results in increased expression of BCL2L11 protein (PMID 22276220)
- [Copper Sulfate results in increased abundance of Copper] which results in increased expression of BDNF protein (PMID 34577062)
- Curcumin inhibits the reaction [[Copper Sulfate results in increased abundance of Copper] which results in increased expression of BDNF protein] (PMID 34577062)
- Deferoxamine inhibits the reaction [[Copper Sulfate results in increased abundance of Copper] which results in increased expression of BDNF protein] (PMID 34577062)
- [Copper co-treated with Dietary Sucrose] results in increased expression of BLNK mRNA (PMID 26033743)
- [Copper co-treated with Dietary Sucrose] results in increased expression of BMP15 mRNA (PMID 26033743)
- [Copper co-treated with Dietary Sucrose] results in decreased expression of BMPER mRNA (PMID 26033743)
- [Copper co-treated with Dietary Sucrose] results in increased expression of BRINP2 mRNA (PMID 26033743)
- [Copper co-treated with Dietary Sucrose] results in increased expression of BTBD17 mRNA (PMID 26033743)
- [Copper co-treated with Dietary Sucrose] results in increased expression of CACNA1G mRNA (PMID 26033743)
- [Copper co-treated with Dietary Sucrose] results in increased expression of CACNG2 mRNA (PMID 26033743)
- [Copper co-treated with Dietary Sucrose] results in increased expression of CACNG5 mRNA (PMID 26033743)
- [Copper co-treated with Dietary Sucrose] results in increased expression of CADM4 mRNA (PMID 26033743)
- [Copper co-treated with Dietary Sucrose] results in decreased expression of CALN1 mRNA (PMID 26033743)
- [Copper co-treated with Dietary Sucrose] results in increased expression of CAR4 mRNA (PMID 26033743)
- Acetylcysteine inhibits the reaction [[Copper co-treated with pyrrolidine dithiocarbamic acid] results in increased activity of CASP3 protein] (PMID 22085843)
- Acetylcysteine inhibits the reaction [[Copper co-treated with pyrrolidine dithiocarbamic acid] results in increased cleavage of CASP3 protein] (PMID 22085843)
- bathocuproine sulfonate inhibits the reaction [[Copper binds to neocuproine] which results in increased activity of CASP3 protein] (PMID 18056745)
- bathocuproine sulfonate inhibits the reaction [[pyrrolidine dithiocarbamic acid co-treated with Copper] results in increased activity of CASP3 protein] (PMID 10941151)
- benzoylcarbonyl-aspartyl-glutamyl-valyl-aspartyl-fluoromethyl ketone inhibits the reaction [[Copper co-treated with pyrrolidine dithiocarbamic acid] results in increased activity of CASP3 protein] (PMID 22085843)
- [Copper binds to neocuproine] which results in increased activity of CASP3 protein (PMID 18056745)
- [Copper co-treated with pyrrolidine dithiocarbamic acid] results in increased activity of CASP3 protein (PMID 22085843)
- [Copper co-treated with pyrrolidine dithiocarbamic acid] results in increased cleavage of CASP3 protein (PMID 22085843)
- [Copper deficiency co-treated with tetrathiomolybdate] results in increased cleavage of CASP3 protein (PMID 22276220)
- [Copper deficiency co-treated with tetrathiomolybdate] results in increased expression of CASP3 protein (PMID 22276220)
- [Copper Sulfate results in increased abundance of Copper] which results in increased expression of CASP3 mRNA (PMID 34577062)
- Curcumin inhibits the reaction [[Copper Sulfate results in increased abundance of Copper] which results in increased expression of CASP3 mRNA] (PMID 34577062)
- Deferoxamine inhibits the reaction [[Copper Sulfate results in increased abundance of Copper] which results in increased expression of CASP3 mRNA] (PMID 34577062)
- MAPK1 protein affects the reaction [[Copper co-treated with pyrrolidine dithiocarbamic acid] results in increased activity of CASP3 protein] (PMID 22085843)
- [pyrrolidine dithiocarbamic acid co-treated with Copper] results in increased activity of CASP3 protein (PMID 10941151)
- Acetylcysteine inhibits the reaction [[Copper co-treated with pyrrolidine dithiocarbamic acid] results in increased cleavage of CASP7 protein] (PMID 22085843)
- [Copper co-treated with pyrrolidine dithiocarbamic acid] results in increased cleavage of CASP7 protein (PMID 22085843)
- [Copper deficiency co-treated with tetrathiomolybdate] results in increased cleavage of CASP8 protein (PMID 22276220)
- [Copper deficiency co-treated with tetrathiomolybdate] results in increased expression of CASP8 protein (PMID 22276220)
- Acetylcysteine inhibits the reaction [[Copper co-treated with pyrrolidine dithiocarbamic acid] results in increased cleavage of CASP9 protein] (PMID 22085843)
- [Copper co-treated with pyrrolidine dithiocarbamic acid] results in increased cleavage of CASP9 protein (PMID 22085843)
- [Copper co-treated with Dietary Sucrose] results in increased expression of CASTOR2 mRNA (PMID 26033743)
- CAT protein results in decreased susceptibility to [aminoacetone co-treated with Copper] (PMID 18729331)
- CAT protein results in decreased susceptibility to [Copper binds to neocuproine] (PMID 18056745)
- [Copper deficiency co-treated with Dietary Sucrose] results in increased activity of CAT protein (PMID 19539026)
- [Copper Sulfate results in increased abundance of Copper] which results in decreased activity of CAT protein (PMID 32881150, 34577062)
- Curcumin inhibits the reaction [[Copper Sulfate results in increased abundance of Copper] which results in decreased activity of CAT protein] (PMID 34577062)
- Deferoxamine inhibits the reaction [[Copper Sulfate results in increased abundance of Copper] which results in decreased activity of CAT protein] (PMID 34577062)
- Rutin inhibits the reaction [[Copper Sulfate results in increased abundance of Copper] which results in decreased activity of CAT protein] (PMID 32881150)
- [Copper co-treated with Dietary Sucrose] results in increased expression of CCDC7 mRNA (PMID 26033743)
- [Copper co-treated with Dietary Sucrose] results in increased expression of CCDC85A mRNA (PMID 26033743)
- [Copper co-treated with Dietary Sucrose] results in increased expression of CCKAR mRNA (PMID 26033743)
- [Copper co-treated with Diethylnitrosamine] results in increased expression of CCL2 mRNA (PMID 20302851)
- [Copper deficiency co-treated with Fructose] results in increased expression of CCL2 protein (PMID 21781943)
- Deferiprone inhibits the reaction [[Lipopolysaccharides co-treated with Fructose co-treated with Copper deficiency] results in increased expression of CCL2 protein] (PMID 25813056)
- Deferoxamine inhibits the reaction [[Lipopolysaccharides co-treated with Fructose co-treated with Copper deficiency] results in increased expression of CCL2 protein] (PMID 25813056)
- [Fructose co-treated with Copper deficiency] results in increased expression of CCL2 protein (PMID 25813056)
- gadolinium chloride inhibits the reaction [[Fructose co-treated with Copper deficiency] results in increased expression of CCL2 protein] (PMID 25813056)
- Iron promotes the reaction [[Copper co-treated with Diethylnitrosamine] results in increased expression of CCL2 mRNA] (PMID 20302851)
- [Lipopolysaccharides co-treated with Fructose co-treated with Copper deficiency] results in increased expression of CCL2 protein (PMID 25813056)
- [Copper co-treated with Dietary Sucrose] results in increased expression of CCR8 mRNA (PMID 26033743)
- [Copper deficiency co-treated with Zinc] results in increased expression of CCS (PMID 18820153)
- [gadolinium chloride co-treated with Fructose co-treated with Copper deficiency] results in decreased expression of CD163 mRNA (PMID 25813056)
- [Copper co-treated with Dietary Sucrose] results in increased expression of CD52 mRNA (PMID 26033743)
- [gadolinium chloride co-treated with Fructose co-treated with Copper deficiency] results in decreased expression of CD68 mRNA (PMID 25813056)
- [gadolinium chloride co-treated with Fructose co-treated with Copper deficiency] results in decreased expression of CD68 protein (PMID 25813056)
- [Copper co-treated with Dietary Sucrose] results in increased expression of CEACAM6 mRNA (PMID 26033743)
- [Copper co-treated with Dietary Sucrose] results in increased expression of CELF5 mRNA (PMID 26033743)
- [Copper co-treated with Dietary Sucrose] results in increased expression of CHRNA9 mRNA (PMID 26033743)
- [Copper co-treated with Dietary Sucrose] results in increased expression of CLCA1 mRNA (PMID 26033743)
- [Copper co-treated with Dietary Sucrose] results in increased expression of CLEC4D mRNA (PMID 26033743)
- [Copper co-treated with Diethylnitrosamine] results in increased expression of CP protein (PMID 20302851)
- [Fructose co-treated with Copper deficiency] results in decreased activity of CP protein (PMID 25813056)
- Fructose promotes the reaction [Copper deficiency results in decreased expression of CP protein] (PMID 21781943)
- [Copper co-treated with Dietary Sucrose] results in increased expression of CPEB1 mRNA (PMID 26033743)
- [Fructose co-treated with Copper deficiency] results in decreased expression of CPT1A mRNA (PMID 25813056)
- [Copper co-treated with Dietary Sucrose] results in decreased expression of CRAT mRNA (PMID 26033743)
- [Copper co-treated with Dietary Sucrose] results in increased expression of CRX mRNA (PMID 26033743)
- [Copper co-treated with Dietary Sucrose] results in increased expression of CSF3R mRNA (PMID 26033743)
- [Copper co-treated with Dietary Sucrose] results in increased expression of CSN1S1 mRNA (PMID 26033743)
- [Copper co-treated with Dietary Sucrose] results in increased expression of CTSR mRNA (PMID 26033743)
- Acetylcysteine inhibits the reaction [[Copper co-treated with pyrrolidine dithiocarbamic acid] affects the localization of CYCS protein] (PMID 22085843)
- bathocuproine sulfonate inhibits the reaction [[Copper binds to neocuproine] which affects the localization of CYCS protein] (PMID 18056745)
- [Copper binds to neocuproine] which affects the localization of CYCS protein (PMID 18056745)
- [Copper co-treated with pyrrolidine dithiocarbamic acid] affects the localization of CYCS protein (PMID 22085843)
- [Copper co-treated with Dietary Sucrose] results in increased expression of CYP11B3 mRNA (PMID 26033743)
- [Copper co-treated with Dietary Sucrose] results in increased expression of CYP2B12 mRNA (PMID 26033743)
- [Fructose co-treated with Copper deficiency] results in decreased expression of CYP4A1 mRNA (PMID 25813056)
- gadolinium chloride promotes the reaction [[Fructose co-treated with Copper deficiency] results in decreased expression of CYP4A1 mRNA] (PMID 25813056)
- [Copper co-treated with Dietary Sucrose] results in decreased expression of CYP4A2 mRNA (PMID 26033743)
- [Copper co-treated with Dietary Sucrose] results in increased expression of DIRAS1 mRNA (PMID 26033743)
- [Copper co-treated with Dietary Sucrose] results in increased expression of DLK2 mRNA (PMID 26033743)
- Copper inhibits the reaction [SCH 23390 binds to DRD1 protein] (PMID 9109525)
- Copper inhibits the reaction [3-N-methylspiperone binds to DRD2 protein] (PMID 9109525)
- Copper inhibits the reaction [3-N-methylspiperone binds to DRD3 protein] (PMID 10215675)
- Copper inhibits the reaction [3-N-methylspiperone binds to DRD4 protein] (PMID 10215675)
- [Copper co-treated with Dietary Sucrose] results in increased expression of DUSP29 mRNA (PMID 26033743)
- [Copper co-treated with Dietary Sucrose] results in increased expression of E2F8 mRNA (PMID 26033743)
- [Copper co-treated with Dietary Sucrose] results in increased expression of EBF1 mRNA (PMID 26033743)
- Copper promotes the reaction [[Iron co-treated with Diethylnitrosamine] results in increased expression of EDN1 protein] (PMID 20302851)
- [Copper co-treated with Dietary Sucrose] results in increased expression of EFCAB6 mRNA (PMID 26033743)
- [Copper deficiency co-treated with tetrathiomolybdate] results in decreased expression of ELN mRNA (PMID 22276220)
- [Copper deficiency co-treated with tetrathiomolybdate] results in decreased expression of ELN protein (PMID 22276220)
- [Copper co-treated with Dietary Sucrose] results in increased expression of ENPP6 mRNA (PMID 26033743)
- [Copper deficiency co-treated with tetrathiomolybdate] inhibits the reaction [EP300 protein binds to HIF1A protein] (PMID 22276220)
- [Copper deficiency co-treated with tetrathiomolybdate] results in increased expression of EP300 protein (PMID 22276220)
- [Copper co-treated with Dietary Sucrose] results in increased expression of ESR2 mRNA (PMID 26033743)
- [Copper co-treated with Dietary Sucrose] results in increased expression of FAM161A mRNA (PMID 26033743)
- [Copper co-treated with Dietary Sucrose] results in increased expression of FAM163A mRNA (PMID 26033743)
- [Copper co-treated with Dietary Sucrose] results in increased expression of FAM163B mRNA (PMID 26033743)
- [Copper co-treated with Dietary Sucrose] results in increased expression of FAM184B mRNA (PMID 26033743)
- [Copper co-treated with Dietary Sucrose] results in increased expression of FAM83F mRNA (PMID 26033743)
- [Copper co-treated with Dietary Sucrose] results in increased expression of FANCG mRNA (PMID 26033743)
- Buthionine Sulfoximine inhibits the reaction [Copper deficiency results in increased expression of FAS mRNA] (PMID 9227460)
- [Copper co-treated with Dietary Sucrose] results in increased expression of FASN mRNA (PMID 26033743)
- [Copper deficiency co-treated with Fructose] results in increased expression of FASN protein (PMID 21781943)
- [gadolinium chloride co-treated with Fructose co-treated with Copper deficiency] results in decreased expression of FASN mRNA (PMID 25813056)
- [Copper deficiency co-treated with tetrathiomolybdate] results in decreased expression of FBLN1 mRNA (PMID 22276220)
- [Copper deficiency co-treated with tetrathiomolybdate] results in decreased expression of FBLN1 protein (PMID 22276220)
- [Copper deficiency co-treated with tetrathiomolybdate] results in increased expression of FBLN5 mRNA (PMID 22276220)
- [Copper deficiency co-treated with tetrathiomolybdate] results in increased expression of FBLN5 protein (PMID 22276220)
- [Copper deficiency co-treated with tetrathiomolybdate] results in decreased expression of FBN1 mRNA (PMID 22276220)
- [Copper deficiency co-treated with tetrathiomolybdate] results in decreased expression of FBN1 protein (PMID 22276220)
- [Copper co-treated with Dietary Sucrose] results in increased expression of FBXL7 mRNA (PMID 26033743)
- [Copper co-treated with Dietary Sucrose] results in increased expression of FGF11 mRNA (PMID 26033743)
- [Copper co-treated with Dietary Sucrose] results in increased expression of FIGLA mRNA (PMID 26033743)
- [Copper co-treated with Dietary Sucrose] results in decreased expression of FMO1 mRNA (PMID 26033743)
- [Copper co-treated with Dietary Sucrose] results in increased expression of FMO13 mRNA (PMID 26033743)
- [Copper co-treated with Dietary Sucrose] results in increased expression of FMO9P mRNA (PMID 26033743)
- [Copper co-treated with Dietary Sucrose] results in increased expression of FSHB mRNA (PMID 26033743)
- [Copper co-treated with Dietary Sucrose] results in increased expression of FSTL3 mRNA (PMID 26033743)
- Copper promotes the reaction [[Iron co-treated with Diethylnitrosamine] results in increased expression of FTL mRNA] (PMID 20302851)
- Copper deficiency results in increased expression of [GABPA protein binds to GABPB1L protein] (PMID 11694003)
- [Copper co-treated with Dietary Sucrose] results in increased expression of GABRR3 mRNA (PMID 26033743)
- [Copper co-treated with Dietary Sucrose] results in increased expression of GAL mRNA (PMID 26033743)
- [Copper co-treated with Dietary Sucrose] results in increased expression of GALNT3 mRNA (PMID 26033743)
- [Copper co-treated with Dietary Sucrose] results in increased expression of GAPDHS mRNA (PMID 26033743)
- [Zinc co-treated with Copper co-treated with Manganese co-treated with Potassium Dichromate co-treated with Nickel co-treated with Cadmium co-treated with Lead co-treated with Mercury] affects the expression of GGT1 protein (PMID 30090589)
- [Copper co-treated with Dietary Sucrose] results in increased expression of GLI1 mRNA (PMID 26033743)
- [Copper co-treated with Dietary Sucrose] results in increased expression of GLYCAM1 mRNA (PMID 26033743)
- [Copper co-treated with Dietary Sucrose] results in decreased expression of GNA14 mRNA (PMID 26033743)
- [Copper co-treated with Dietary Sucrose] results in increased expression of GNAO1 mRNA (PMID 26033743)
- [Copper co-treated with Dietary Sucrose] results in increased expression of GP1BA mRNA (PMID 26033743)
- [Copper co-treated with Dietary Sucrose] results in increased expression of GPR152 mRNA (PMID 26033743)
- [Copper co-treated with Dietary Sucrose] results in increased expression of GPR161 mRNA (PMID 26033743)
- [Copper co-treated with Dietary Sucrose] results in increased expression of GPR162 mRNA (PMID 26033743)
- [Copper co-treated with Dietary Sucrose] results in increased expression of GPR26 mRNA (PMID 26033743)
- [Copper co-treated with Dietary Sucrose] results in increased expression of GPR27 mRNA (PMID 26033743)
- [Copper co-treated with Dietary Sucrose] results in increased expression of GRID2 mRNA (PMID 26033743)
- [Copper co-treated with Dietary Sucrose] results in increased expression of GRIN1 mRNA (PMID 26033743)
- Copper inhibits the reaction [zinc chloride results in increased expression of GRM5 protein] (PMID 25007851)
- [Copper co-treated with Dietary Sucrose] results in increased expression of GRM6 mRNA (PMID 26033743)
- [Copper Sulfate results in increased abundance of Copper] which results in decreased phosphorylation of GSK3B protein (PMID 34577062)
- Curcumin inhibits the reaction [[Copper Sulfate results in increased abundance of Copper] which results in decreased phosphorylation of GSK3B protein] (PMID 34577062)
- Deferoxamine inhibits the reaction [[Copper Sulfate results in increased abundance of Copper] which results in decreased phosphorylation of GSK3B protein] (PMID 34577062)
- [aminoacetone co-treated with Copper] results in increased expression of GSR mRNA (PMID 18729331)
- zinc chloride inhibits the reaction [Copper results in decreased activity of GSR protein] (PMID 20600438)
- [Copper co-treated with Diethylnitrosamine co-treated with Iron] results in decreased expression of GSTA2 mRNA (PMID 20302851)
- [Copper co-treated with Diethylnitrosamine co-treated with Iron] results in increased expression of GSTA5 mRNA (PMID 20302851)
- [Copper co-treated with Diethylnitrosamine] results in increased expression of GSTA5 mRNA (PMID 20302851)
- [Copper co-treated with Diethylnitrosamine co-treated with Iron] results in increased expression of GSTM3 mRNA (PMID 20302851)
- [Copper co-treated with Diethylnitrosamine] results in increased expression of GSTM3 mRNA (PMID 20302851)
- [Copper co-treated with Dietary Sucrose] results in increased expression of GYS1 mRNA (PMID 26033743)
- [Copper co-treated with Dietary Sucrose] results in increased expression of GZMB mRNA (PMID 26033743)
- [Fructose co-treated with Copper deficiency] results in decreased expression of HAMP protein (PMID 25813056)
- [Copper co-treated with Dietary Sucrose] results in increased expression of HELQ mRNA (PMID 26033743)
- [Copper deficiency co-treated with tetrathiomolybdate] results in decreased expression of HIF1A protein (PMID 22276220)
- [Copper co-treated with Dietary Sucrose] results in increased expression of HIVEP1 mRNA (PMID 26033743)
- [Fructose co-treated with Copper deficiency] results in decreased expression of HMGCS2 mRNA (PMID 25813056)
- gadolinium chloride promotes the reaction [[Fructose co-treated with Copper deficiency] results in decreased expression of HMGCS2 mRNA] (PMID 25813056)
- [Copper co-treated with Diethylnitrosamine co-treated with Iron] results in increased expression of HMOX1 mRNA (PMID 20302851)
- [Copper co-treated with Diethylnitrosamine] results in increased expression of HMOX1 protein (PMID 20302851)
- Copper promotes the reaction [[Iron co-treated with Diethylnitrosamine] results in increased expression of HMOX1 protein] (PMID 20302851)
- [Copper co-treated with Dietary Sucrose] results in increased expression of HTR6 mRNA (PMID 26033743)
- [Copper co-treated with Dietary Sucrose] results in increased expression of HTRA4 mRNA (PMID 26033743)
- Copper promotes the reaction [IAPP protein results in increased chemical synthesis of Hydrogen Peroxide] (PMID 23793354)
- IAPP protein promotes the reaction [[Copper co-treated with Ascorbic Acid] results in increased abundance of Hydrogen Peroxide] (PMID 23793354)
- IAPP protein promotes the reaction [[Copper co-treated with Ascorbic Acid] results in increased abundance of Hydroxyl Radical] (PMID 23793354)
- [Copper co-treated with Dietary Sucrose] results in increased expression of IFNB1 mRNA (PMID 26033743)
- IGF1 protein inhibits the reaction [Carbon Tetrachloride results in increased abundance of Copper] (PMID 15745444)
- [Iron co-treated with Diethylnitrosamine co-treated with Copper] results in increased expression of IL1A mRNA (PMID 20302851)
- Copper inhibits the reaction [IL1B protein results in decreased secretion of INS1 protein] (PMID 24425765)
- [gadolinium chloride co-treated with Fructose co-treated with Copper deficiency] results in decreased expression of IL1B mRNA (PMID 25813056)
- [Copper co-treated with Dietary Sucrose] results in increased expression of IL2RA mRNA (PMID 26033743)
- [Copper Sulfate results in increased abundance of Copper] which results in increased expression of IL6 protein (PMID 34577062)
- Curcumin inhibits the reaction [[Copper Sulfate results in increased abundance of Copper] which results in increased expression of IL6 protein] (PMID 34577062)
- Deferoxamine inhibits the reaction [[Copper Sulfate results in increased abundance of Copper] which results in increased expression of IL6 protein] (PMID 34577062)
- [gadolinium chloride co-treated with Fructose co-treated with Copper deficiency] results in decreased expression of IL6 mRNA (PMID 25813056)
- [Iron co-treated with Diethylnitrosamine co-treated with Copper] results in decreased expression of IL6 mRNA (PMID 20302851)
- Copper inhibits the reaction [[Dietary Sucrose co-treated with Copper deficiency] results in decreased secretion of INS1 protein] (PMID 24425765)
- [Dietary Sucrose co-treated with Copper deficiency] results in decreased secretion of INS1 protein (PMID 24425765)
- [Copper co-treated with Dietary Sucrose] results in increased expression of IRX6 mRNA (PMID 26033743)
